N-(1-methylethyl)-1,1,2-trimethylpropylamine
Mus musculus, Comparative Toxicogenomics Database, MeSH C502260

Interactions in context:
- 5-hydroxydecanoic acid inhibits the reaction [N-(1-methylethyl)-1,1,2-trimethylpropylamine inhibits the reaction [Rotenone results in increased expression of and results in increased activity of NOS2 protein]] (PMID 16257489)
- N-(1-methylethyl)-1,1,2-trimethylpropylamine inhibits the reaction [Rotenone results in increased expression of and results in increased activity of NOS2 protein] (PMID 16257489)
- 5-hydroxydecanoic acid inhibits the reaction [N-(1-methylethyl)-1,1,2-trimethylpropylamine inhibits the reaction [Rotenone results in increased secretion of TNF protein]] (PMID 16257489)
- N-(1-methylethyl)-1,1,2-trimethylpropylamine inhibits the reaction [Rotenone results in increased secretion of TNF protein] (PMID 16257489)
